Uncharacterized lipoprotein YghG (yghG, b2971, UniProt Q46835)

Organism: Escherichia coli K-12 MG1655
General function: cellular response to DNA damage stimulus

Gene Ontology
Function: cell outer membrane; cellular response to DNA damage stimulus; plasma membrane